enabled by PRE2 Scer
Organism: Saccharomyces cerevisiae S288C
Type: Gene Ontology causal activity model
Gene products: PRE2

Other statements:
- PRE2 (located in peroxisome) [direct assay: PMID 36164978]